Transcription factor: ZNF16 (zinc finger protein 16)
Species: Homo sapiens
Database: HTRIdb
Content: experimentally verified transcription factor binding to human genes, grouped by technique and paper

Chromatin Immunoprecipitation, PMID 19340300 (1):
- CDKN2A (cyclin dependent kinase inhibitor 2A)
